Organism: Clostridium novyi (strain NT)

Sub-pathway: glycine from L-serine
Step 1 of 1: Serine hydroxymethyltransferase, gene glyA (NT01CX_1853), UniProt A0PZX4, EC 2.1.2.1
  (6R)-5,10-methylene-5,6,7,8-tetrahydrofolate + glycine + H2O = (6S)-5,6,7,8-tetrahydrofolate + L-serine [RHEA:15481]
  Cofactors: pyridoxal 5'-phosphate
  Location: Cytoplasm
  Evidence for the pathway: by sequence model

Pathway: glycine biosynthesis (amino-acid biosynthesis) in Clostridium novyi (strain NT).
